IWS1: pathway-derived functional interactions
Reactome functional interaction network. Organism: Homo sapiens.

- IWS1 is functionally linked, without direction, to [same complex, shared input] AFF4, CCNH, CCNK, CCNT1, CCNT2, CDC73, CDK7, CDK9, CTDP1, CTR9, EAF1, EAF2, ELL, ELOA, ELOA2, ELOB, ELOC, ERCC2, ERCC3, GTF2F1, GTF2F2, GTF2H1, GTF2H2, GTF2H3, GTF2H4, GTF2H5, LEO1, MLLT1, MLLT3, MNAT1, NELFA, NELFB, NELFCD, NELFE, PAF1, POLR2A, POLR2B, POLR2C, POLR2D, POLR2E, POLR2F, POLR2G, POLR2H, POLR2I, POLR2J, POLR2K, POLR2L, RTF1, SKIC8, SSRP1, SUPT16H, SUPT4H1, SUPT5H, SUPT6H, TCEA1.